SNF2 (SGD:S000005816)
Organism: Saccharomyces cerevisiae S288C
Type: Gene Ontology causal activity model

Annotated activities:
- SNF2 has ATP-dependent chromatin remodeler activity [PMID 8127913]
- SNF2 has RNA polymerase II-specific DNA-binding transcription factor binding; input HAP4 [PMID 11865042]
- SNF2 has RNA polymerase II-specific DNA-binding transcription factor binding; input GCN4 [PMID 11865042]
- SNF2 has histone H3K14ac reader activity [PMID 20126658]
- SNF2 has histone reader activity [PMID 12419247]
- SNF2 acts in DNA strand invasion [PMID 19766565]
- SNF2 acts in positive regulation of mating type switching [PMID 6436497]
- SNF2 acts in aggrephagy [PMID 31846549]
- SNF2 acts in positive regulation of transcription by RNA polymerase II (part of cellular response to amino acid starvation) [PMID 10549298]
- SNF2 acts in positive regulation of cell adhesion involved in single-species biofilm formation [PMID 18202364]
- SNF2 acts in positive regulation of transcription by RNA polymerase II [PMID 1901413]
- SNF2 acts in double-strand break repair [PMID 16024655]
- SNF2 acts in chromatin remodeling [PMID 1459453]
- SNF2 acts in DNA-templated DNA replication [PMID 10198436]
- SNF2 acts in positive regulation of invasive growth in response to glucose limitation [PMID 18202364]
- SNF2 has nucleosomal DNA binding [PMID 18644858]
- SNF2 has rDNA binding [PMID 23437238]
Other statements:
- SNF2 (located in nucleus) [PMID 22842922]
- SNF2 (part of SWI/SNF complex) [PMID 8159677]